# Collagen type V trimer variant 1
Organism: Homo sapiens
Complex Portal accession: CPX-1727
Also called: Type V collagen variant 1
Assembly: Heterotrimer

Form the fibrils of tendon, ligaments and bones, also present in skin. In bones the fibrils are mineralized with calcium hydroxyapatite.

Properties: Triple-helices consisting of about 1000 amino acids per chain forming a coiled coil structure. Each polypeptide forms a left-handed helix in which every third residue, glycine, comes into the centre of the superhelix. Propeptides (telopeptides) at both ends of the molecular precursor undergo highly complex fibrillogenesis but a significant globular region remains uncleaved. Type V collagens are located within heterotypic fibrils and might actually constitute the core of fibrils.

Gene Ontology: collagen type V trimer (GO:0005588); collagen fibril organization (GO:0030199); extracellular matrix structural constituent (GO:0005201)

Components:
1. COL5A2 (Collagen alpha-2(V) chain, UniProt P05997), 1 copy
2. COL5A1 (Collagen alpha-1(V) chain, UniProt P20908), 2 copies

Reactome: R-HSA-2127308
hu.MAP: huMAP3_07100.1
Evidence: biological system reconstruction evidence based on inference from background scientific knowledge used in manual assertion (ECO:0005547)
References: PMID 1916105, PMID 17876790, PMID 37158802